# Polysplenia Syndrome
Organism: Homo sapiens
Source: DisGeNet, disease

Members (5):
- ACVR2B, CRIPTO, GDF1, LEFTY2, MMP21